Pathway: AMP biosynthesis via salvage pathway
Organism: Aeromonas salmonicida (strain A449)

Class: Purine metabolism

Sub-pathway: AMP from ADP
Step 1 of 1: Adenylate kinase, gene adk (ASA_1827), UniProt A4SLY1, EC 2.7.4.3
  AMP + ATP = 2 ADP [RHEA:12973]
  Location: Cytoplasm
  Function: Catalyzes the reversible transfer of the terminal phosphate group between ATP and AMP. Plays an important role in cellular energy homeostasis and in adenine nucleotide metabolism.
  Evidence for the pathway: by sequence model

Sub-pathway: AMP from adenine
Step 1 of 1: Adenine phosphoribosyltransferase, gene apt (ASA_2089), UniProt A4SMN3, EC 2.4.2.7
  AMP + diphosphate = 5-phospho-alpha-D-ribose 1-diphosphate + adenine [RHEA:16609]
  Location: Cytoplasm
  Evidence for the pathway: by sequence model
